Organism: Shewanella putrefaciens (strain CN-32 / ATCC BAA-453)

Sub-pathway: D-glycero-alpha-D-manno-heptose 7-phosphate and D-glycero-beta-D-manno-heptose 7-phosphate from sedoheptulose 7-phosphate
Step 1 of 1: Phosphoheptose isomerase, gene gmhA (Sputcn32_3694), UniProt A4YBR9, EC 5.3.1.28
  2 D-sedoheptulose 7-phosphate = D-glycero-alpha-D-manno-heptose 7-phosphate + D-glycero-beta-D-manno-heptose 7-phosphate [RHEA:27489]
  Cofactors: Zn(2+)
  Location: Cytoplasm
  Function: Catalyzes the isomerization of sedoheptulose 7-phosphate in D-glycero-D-manno-heptose 7-phosphate.
  Evidence for the pathway: by sequence model

Pathway: D-glycero-D-manno-heptose 7-phosphate biosynthesis (carbohydrate biosynthesis) in Shewanella putrefaciens (strain CN-32 / ATCC BAA-453).
